MNXR157474: Ferredoxin oxidoreductase

Reaction: 2 Ferredoxin oxided form 2Fe 2S (MNXM1092968) + NADH (MNXM10) = 2 Ferredoxin oxided form 2Fe 2S (MNXM1092969) + NAD(+) (MNXM8)
Not balanced or not checked.
Compounds:
- Ferredoxin oxided form 2Fe 2S (MNXM1092968; biggM:fdxo_22)
- NADH (MNXM10; chebi:57945), C21H27N7O14P2, charge -2, SMILES NC(=O)C1=CN([C@@H]2O[C@H](COP(=O)([O-])OP(=O)([O-])OC[C@H]3O[C@@H](N4C=NC5=C4N=CN=C5N)[C@H](O)[C@@H]3O)[C@@H](O)[C@H]2O)C=CC1
- Ferredoxin oxided form 2Fe 2S (MNXM1092969; biggM:fdxr_22)
- NAD(+) (MNXM8; chebi:57540), C21H26N7O14P2, charge -1, SMILES NC(=O)C1=CC=C[N+]([C@@H]2O[C@H](COP(=O)([O-])OP(=O)([O-])OC[C@H]3O[C@@H](N4C=NC5=C4N=CN=C5N)[C@H](O)[C@@H]3O)[C@@H](O)[C@H]2O)=C1

The same reaction in each source database:
- BiGG FRDO7r (Ferredoxin oxidoreductase): Nicotinamide adenine dinucleotide - reduced + 2 Ferredoxin  oxided form 2Fe 2S = H+ + Nicotinamide adenine dinucleotide + 2 Ferredoxin  oxided form 2Fe 2S
